One subsystem of Zymomonas mobilis ZM4 (BioModels BIOMD0000001088), a genome-scale metabolic model of Zymomonas mobilis: 4 reactions and 2 genes.
The model assigns no subsystems; reactions are grouped by the KEGG pathway of their KEGG reaction, so a group may be only a fragment of its pathway.

reaction | equation | compartment | EC | gene rule | PMID
triosephosphate isomerase | D-Glyceraldehyde 3-phosphate; (2R)-2-Hydroxy-3-(phosphonooxy)-propanal; Glyceraldehyde 3-phosphate <=> Glycerone phosphate; Dihydroxyacetone phosphate; 3-Hydroxy-2-oxopropyl phosphate | cytoplasm | 5.3.1.1 | Q5NQC5 | -
myo-inositol-1(or 4)- monophosphatase | H2O;Water + 1D-myo-Inositol 3-phosphate; D-myo-Inositol 3-phosphate; myo-Inositol 3-phosphate; Inositol 3-phosphate; 1D-myo-Inositol 3-monophosphate; D-myo-Inositol 3-monophosphate; myo-Inositol 3-monophosphate; Inositol 3-monophosphate; 1L-myo-Inositol 1-phosphate; L-myo-Inositol 1-phosphate => Orthophosphate; Phosphate; Phosphoric acid; Orthophosphoric acid + H+;Hydron + myo-Inositol; D-myo-Inositol; 1D-myo-Inositol; L-myo-Inositol; 1L-myo-Inositol; meso-Inositol; Inositol; Dambose; Cyclohexitol; Meat sugar; Bios I | cytoplasm | 3.1.3.25 | Q5NQQ1 | -
myo-inositol-1(or 4)- monophosphatase | H2O;Water + myo-Inositol 4-phosphate; D-myo-Inositol 4-phosphate; 1D-myo-Inositol 4-phosphate; 1D-myo-Inositol 4-monophosphate; Inositol 4-phosphate => Orthophosphate; Phosphate; Phosphoric acid; Orthophosphoric acid + H+;Hydron + myo-Inositol; D-myo-Inositol; 1D-myo-Inositol; L-myo-Inositol; 1L-myo-Inositol; meso-Inositol; Inositol; Dambose; Cyclohexitol; Meat sugar; Bios I | cytoplasm | 3.1.3.25 | Q5NQQ1 | -
myo-inositol-1(or 4)- monophosphatase | H2O;Water + Inositol 1-phosphate; myo-Inositol 1-phosphate; 1D-myo-Inositol 1-phosphate; D-myo-Inositol 1-phosphate; 1D-myo-Inositol 1-monophosphate => Orthophosphate; Phosphate; Phosphoric acid; Orthophosphoric acid + myo-Inositol; D-myo-Inositol; 1D-myo-Inositol; L-myo-Inositol; 1L-myo-Inositol; meso-Inositol; Inositol; Dambose; Cyclohexitol; Meat sugar; Bios I | cytoplasm | 3.1.3.25 | Q5NQQ1 | -

Genes: Q5NQC5, Q5NQQ1

Subsystem: Inositol phosphate metabolism